ggt
Escherichia coli K-12 MG1655, RegulonDB 14.5

Location: 3585081-3586823, reverse strand
Promoter sequences: the transcription start is the capital letter

Genes in order:
1. ggt (b3447): glutathione hydrolase proenzyme

Transcription units:
- ggt; activated by ppGpp. Weak evidence.
